OR4D10 (olfactory receptor, family 4, subfamily D, member 10)
Signalling relations curated in SPIKE. Organism: Homo sapiens.

- Member of: Olfactory receptors-F4 (family)